EC 3.2.1.45: glucosylceramidase (BRENDA) (part 2 of 7)
Reaction: a D-glucosyl-N-acylsphingosine + H2O = D-glucose + a ceramide

Qi, X.; Leonova, T.; Grabowski, G.A. Functional human saposins expressed in Escherichia coli. Evidence for binding and activation properties of saposins C with acid beta-glucosidase (1994), J. Biol. Chem., 269, 16746-16753.
Organisms: Homo sapiens
Natural substrates and products: glucocerebroside + H2O -> glucose + ceramide
Substrates and products: 4-methylumbelliferyl-beta-D-glucopyranoside + H2O -> methylumbelliferone + glucose
Activators (+): saposin-A; saposin-C (recombinant and mutant proteins)

Michelakakis, H.; Dimitriou, E.; Van Weely, S.; Boot, R.G.; Mavridou, I.; Verhoek, M.; Aerts, J.M. Characterization of glucocerebrosidase in Greek Gaucher disease patients: mutation analysis and biochemical studies (1995), J. Inherit. Metab. Dis., 18, 609-615.
Organisms: Homo sapiens
Protein: normal and Gaucher disease enzyme
Natural substrates and products: glucocerebroside + H2O -> glucose + ceramide
Substrates and products: 4-methylumbelliferyl-beta-D-glucopyranoside + H2O -> methylumbelliferone + glucose; 6(N-methyl-N-(7-nitrobenz-2-oxa-1,3-diazol-4-yl))aminohexyl-2-N-sphingosyl 1-O-beta-D-glucoside + H2O -> D-glucose + 6(N-methyl-N-(7-nitrobenz-2-oxa-1,3-diazol-4-yl))aminohexyl-2-N-sphingosine (NBD-glucocerebroside)
Source tissue: fibroblast (skin fibroblasts in culture)
Application: medicine

Matern, H.; Heinemann, H.; Legler, G.; Matern, S. Purification and characterization of a microsomal bile acid beta-glucosidase from human liver (1997), J. Biol. Chem., 272, 11261-11267.
Organisms: Homo sapiens
Localisation: microsome (similar enzyme)
Source tissue: liver
Names used: bile acid beta-glucosidase (similar enzyme)

Friedman, B.; Vaddi, K.; Preston, C.; Mahon, E.; Cataldo, J.R.; McPherson, J.M. A comparison of the pharmacological properties of carbohydrate remodeled recombinant and placental-derived beta-glucocerebrosidase: implications for clinical efficacy in treatment of Gaucher disease (1999), Blood, 93, 2807-2816.
Organisms: Homo sapiens
Natural substrates and products: glucocerebroside + H2O -> glucose + ceramide
Substrates and products: 4-nitrophenyl beta-D-glucopyranoside + H2O -> 4-nitrophenol + D-glucopyranose
Source tissue: placenta
Post-translational modification: glycoprotein (contains mannose residues)
Purification: of the recombinant protein
Application: medicine (enzyme replacement therapy)

Amaral, O.; Marcao, A.; Sa Miranda, M.; Desnick, R.J.; Grace, M.E. Gaucher disease: expression and characterization of mild and severe acid beta-glucosidase mutations in Portuguese type 1 patients (2000), Eur. J. Hum. Genet., 8, 95-102.
Organisms: Homo sapiens
Protein: GBA1 (P04062) (normal and Gaucher disease enzyme)
Natural substrates and products: glucocerebroside + H2O -> glucose + ceramide
Substrates and products: 12(N-methyl-N-(7-nitrobenz-2-oxa-1,3-diazol-4-yl))aminododecanoyl-2-N-sphingosyl 1-O-beta-D-glucoside + H2O -> D-glucose + 12(N-methyl-N-(7-nitrobenz-2-oxa-1,3-diazol-4-yl))aminododecanoyl-2-N-sphingosine; 4-methylumbelliferyl-beta-D-glucopyranoside + H2O -> methylumbelliferone + glucose
Inhibitors (-): (1R,2R,3S,4S,5R,6S)-7-oxabicyclo[4.1.0]heptane-2,3,4,5-tetrol
Source tissue: fibroblast (skin fibroblasts in culture)
Variants: F109V (Gaucher disease mutation, less active); G377S (Gaucher disease mutation, less active); N370S (Gaucher disease type I mutation); N396T (Gaucher disease mutation, less active); P415R; R359Q (Gaucher disease mutation, less active); R395P (Gaucher disease mutation, less active); W184R (Gaucher disease mutation, less active)
Cloning: expression in Sf9 cells
Purification: of the recombinant protein
Application: medicine (Gaucher disease, sphingolipoidose)

Roeber, D.; Achari, A.; Manavalan, P.; Edmunds, T.; Scott, D.L. Crystallization and preliminary X-ray analysis of recombinant human acid beta-glucocerebrosidase, a treatment for Gaucher's disease (2003), Acta Crystallogr. Sect. D, 59, 343-344.
Organisms: Homo sapiens
Substrates and products: D-glucocerebroside + H2O -> D-glucose + ceramide
Crystal structure: crystallization and X-ray analysis of recombinant enzyme
Application: medicine (an inherited deficiency in this enzyme leads to the onset of Gaucher disease)
Names used: acid beta-glucocerebrosidase; N-acylsphingosyl-1-O-beta-D-glucoside:glucohydrolase

Paal, K.; Ito, M.; Withers, S.G. Paenibacillus sp. TS12 glucosylceramidase: kinetic studies of a novel sub-family of family 3 glycosidases and identification of the catalytic residues (2004), Biochem. J., 378, 141-149.
Organisms: Paenibacillus sp.
Protein: TS12
Reaction and mechanism: a D-glucosyl-N-acylsphingosine + H2O = D-glucose + a ceramide (the enzyme hydrolyses the beta-glucosidic linkage of glucosylceramide with retention of anomeric conformation via a two-step, double-displacement mechanism)
Substrates and products: 2,4-dinitrophenyl beta-D-glucopyranoside + H2O -> p-nitrophenol + beta-D-glucose; p-nitrophenyl beta-D-glucopyranoside + H2O -> p-nitrophenol + beta-D-glucose
Inhibitors (-): 2-deoxy-2-fluoro-beta-D-glucopyranoside; p-nitrophenyl beta-D-glucopyranoside (inhibits mutant D223G)
Ki: 1.7 mM for p-nitrophenyl beta-D-glucopyranoside (pH 6.5, 37°C, mutant D223G); 2.4 mM for 2-deoxy-2-fluoro-beta-D-glucopyranoside (pH 6.5, 37°C)
KM: 0.0003 mM for 2,4-dinitrophenyl beta-D-glucopyranoside (pH 6.5, 37°C, mutant E411A); 0.018 mM for p-nitrophenyl beta-D-glucopyranoside (pH 6.5, 37°C, mutant E411A); 0.15 mM for 2,4-dinitrophenyl beta-D-glucopyranoside (pH 6.5, 37°C, mutant D223G); 0.16 mM for 2,4-dinitrophenyl beta-D-glucopyranoside (pH 6.5, 37°C, wild-type enzyme); 0.27 mM for p-nitrophenyl beta-D-glucopyranoside (pH 6.5, 37°C, wild-type enzyme); 0.33 mM for p-nitrophenyl beta-D-glucopyranoside (pH 6.5, 37°C, mutant D223G)
kcat: 0.012 s-1 for p-nitrophenyl beta-D-glucopyranoside (pH 6.5, 37°C, mutant D223G); 0.012 s-1 for 2,4-dinitrophenyl beta-D-glucopyranoside (pH 6.5, 37°C, mutant D223G); 470 s-1 for 2,4-dinitrophenyl beta-D-glucopyranoside (pH 6.5, 37°C, wild-type enzyme); 560 s-1 for p-nitrophenyl beta-D-glucopyranoside (pH 6.5, 37°C, wild-type enzyme)
Variants: D223G (the mutation reduces the activity, but can be partially restored by addition of formate); E411A (the mutation reduces the activity, but can be partially restored by addition of azide)
Molecular weight: 92020 Da (electrospray ionisation mass spectrometry)
pH stability: 5.5 (rapid loss); 6-8 (stable)
Names used: Gcase; glycosylceramidase

Alfonso, P.; Rodriguez-Rey, J.C.; Ganan, A.; Perez-Calvo, J.I.; Giralt, M.; Giraldo, P.; Pocovi, M. Expression and functional characterization of mutated glucocerebrosidase alleles causing Gaucher disease in Spanish patients (2004), Blood Cells Mol. Dis., 32, 218-225.
Organisms: Homo sapiens
Protein: GBA1 (P04062)
Substrates and products: 4-methylumbelliferyl-beta-D-glucopyranoside + H2O -> 4-methylumbelliferone + beta-D-glucose
Specific activity: Cells transfected with wild-type enzyme diplays significant levels of enzyme activity, about 90% increase with respect to non-transfected cells
Variants: L336P (37% activity in comparison to wild-type enzyme, a natural occurring mutation in a patient with Gaucher disease); L444P (23.4% activity in comparison to wild-type enzyme, the mutation is used as control); M123T (34.3% activity in comparison to wild-type enzyme, a natural occurring mutation in a patient with Gaucher disease); N370S (32.1% activity in comparison to wild-type enzyme, the mutation is used as control); P266L (28.5% activity in comparison to wild-type enzyme, a natural occurring mutation in a patient with Gaucher disease); S364R (42.7% activity in comparison to wild-type enzyme, a natural occurring mutation in a patient with Gaucher disease); S465del (5.5% activity in comparison to wild-type enzyme, a natural occurring mutation in a patient with Gaucher disease); V15M (22.8% activity in comparison to wild-type enzyme, a natural occurring mutation in a patient with Gaucher disease)
Cloning: the mutated gene is subcloned into the mammalian expression vector pCR(R) 3.1 and expressed by transient transfection in COS cells

Dvir, H.; Harel, M.; McCarthy, A.A.; Toker, L.; Silman, I.; Futerman, A.H.; Sussman, J.L. X-ray structure of human acid-beta-glucosidase, the defective enzyme in Gaucher disease (2003), EMBO Rep., 4, 704-709.
Organisms: Homo sapiens
Crystal structure: X-ray structure of enzyme at 2.0 A resolution
Application: medicine (mutations in the gene that incodes enzyme cause the Gaucher disease)

Hodanova, K.; Melkova, Z.; Horowitz, M.; Hrebicek, M. Transient expression of wild-type and mutant glucocerebrosidases in hybrid vaccinia expression system (2003), Eur. J. Hum. Genet., 11, 369-374.
Organisms: Homo sapiens
Specific activity: 0.02 µmol/min/mg (expressed activity of wild-type enzyme)
Variants: 1263del55 (the activity is significantly reduced); 1326insT (the activity is significantly reduced); 72delC (the activity is significantly reduced); D409H (the activity is significantly reduced); D409H/T369M (the activity is significantly reduced); G202E (the activity is significantly reduced); L444P (the activity is significantly reduced); L444P/V460V (the activity is significantly reduced); N370S (the activity is significantly reduced); S196P (the activity is significantly reduced); T369M (the activity is significantly reduced)
Cloning: expression of wild-type and mutant enzymes by vaccinia based system, the wild-type and mutant enzymes are expressed in Gaucher fibroblast cell line L444P/S107L, HeLa G and BSC40, only enzyme-deficient fibroblasts are suitable for expression using plasmid transfection
Application: medicine (more than 150 enzyme gene mutations are described in Gaucher patients)

Salvioli, R.; Tatti, M.; Ciaffoni, F.; Vaccaro, A.M. Further studies on the reconstitution of glucosylceramidase activity by Sap C and anionic phospholipids (2000), FEBS Lett., 472, 17-21.
Organisms: Homo sapiens
Activators (+): The reconstruction of the activity of lysosomal enzyme requires phospholipids and a protein factor: saposin C. The hydrophobic properties of saposin C are regulated by the pH of the environment. The interaction of saposin C with membranes is affected by the content of anionic phospholipids
Source tissue: placenta

Fabrega, S.; Durand, P.; Codogno, P.; Bauvy, C.; Delomenie, C.; Henrissat, B.; Martin, B.M.; McKinney, C.; Ginns, E.I.; Mornon, J.P.; Lehn, P. Human glucocerebrosidase: heterologous expression of active site mutants in murine null cells (2000), Glycobiology, 10, 1217-1224.
Organisms: Homo sapiens
Substrates and products: 4-methylumbelliferyl-beta-D-glucopyranoside + H2O -> 4-methylumbelliferone + beta-D-glucose
KM: 2 mM for 4-methylumbelliferyl-beta-D-glucopyranoside (pH 5.9)
Specific activity: 0.00007 µmol/min/mg (mutant E235A); 0.00008 µmol/min/mg (mutant E340A); 0.0046 µmol/min/mg (wild-type enzyme)
Variants: E235A (the mutant is catalytically inactive); E340A (the mutant is catalytically inactive)
Cloning: expression of mutant and wild-type enzymes in murine cells

Ikeda, K.; Kato, A.; Adachi, I.; Haraguchi, M.; Asano, N. Alkaloids from the poisonous plant Ipomoea carnea: effects on intracellular lysosomal glycosidase activities in human lymphoblast cultures (2003), J. Agric. Food Chem., 51, 7642-7646.
Organisms: Homo sapiens, Rattus norvegicus
Substrates and products: 4-methylumbelliferyl glucoside + H2O -> 4-methylumbelliferone + D-glucose [Homo sapiens]
Inhibitors (-): calystegine B1 [Homo sapiens, Rattus norvegicus]; calystegine B2 [Homo sapiens, Rattus norvegicus]; calystegine C1 [Homo sapiens, Rattus norvegicus]
Ki: 0.0005 mM for calystegine B1 (pH 4.5, 37°C) [Homo sapiens]; 0.0009 mM for calystegine C1 (pH 4.5, 37°C) [Homo sapiens]; 0.0015 mM for calystegine B1 (pH 4.5, 37°C) [Homo sapiens]
Localisation: lysosome [Homo sapiens, Rattus norvegicus]

Sumida, T.; Sueyoshi, N.; Ito, M. Molecular cloning and characterization of a novel glucocerebrosidase of Paenibacillus sp. TS12 (2002), J. Biochem., 132, 237-243.
Organisms: Paenibacillus sp.
Protein: TS12
Substrates and products: glucosylceramide + H2O -> ?; not: galactosylceramide, GM1a and sphingomyelin; p-nitrophenyl beta-D-glucopyranoside + H2O -> p-nitrophenol + beta-D-glucose
Activators (+): Lubrol Px (activates when C12-4-nitrobenz-2-oxa-1,3-diazole labelled glucosylceramide is substrate at optimal concentration of 0.05-0.15%); sodium cholate (activates when C12-4-nitrobenz-2-oxa-1,3-diazole labelled glucosylceramide is substrate at concentration of optimal 0.5%); Triton X-100 (activates when C12-4-nitrobenz-2-oxa-1,3-diazole labelled glucosylceramide is substrate at optimal concentration of 0.05-0.15%); Tween 20 (activates when C12-4-nitrobenz-2-oxa-1,3-diazole labelled glucosylceramide is substrate at optimal concentration of 0.05-0.15%)
Inhibitors (-): Ca2+ (strong inhibition at 5 mM); Co2+ (complete inhibition at 5 mM); Cu2+ (complete inhibition at 5 mM); Hg2+ (complete inhibition at 5 mM); Mg2+ (strong inhibition at 5 mM); Mn2+ (strong inhibition at 5 mM); Ni2+ (complete inhibition at 5 mM)
KM: 0.223 mM for glucosylceramide (pH 6.5, 37°C); 0.593 mM for p-nitrophenyl-beta-glucopyranoside (pH 6.5, 37°C, wild-type enzyme); 1.35 mM for p-nitrophenyl-beta-glucopyranoside (pH 6.5, 37°C, mutant D223E)
Variants: D223E (mutation decreases the activity); D223N (mutation completely abolishes the activity)
Subunits: x * 90700, SDS-PAGE
Molecular weight: 90700 Da (x * 90700, SDS-PAGE)
pH optimum: 6.5
pI: 4.9
Cloning: expression in Escherichia coli

Salvioli, R.; Scarpa, S.; Ciaffoni, F.; Tatti, M.; Ramoni, C.; Vanier, M.T.; Vaccaro, A.M. Glucosylceramidase mass and subcellular localization are modulated by cholesterol in Niemann-Pick disease type C (2004), J. Biol. Chem., 279, 17674-17680.
Organisms: Homo sapiens
Specific activity: the difference in activity between the control and the mutated cells correlates well with difference in the enzyme mass; 0.075-0.1 µmol/min/mg (enzyme in cell lines from two patients with Niemann-Pick disease type C); 0.4 µmol/min/mg (enzyme in normal fibroblasts)
Source tissue: fibroblast
Application: medicine (in fibroblasts of patients with Niemann-Pick disease type C, the cholesterol storage affects the stability of enzyme, decreasing its mass and activity)

Zhu, Y.; Li, X.; Schuchman, E.H.; Desnick, R.J.; Cheng, S.H. Dexamethasone-mediated up-regulation of the mannose receptor improves the delivery of recombinant glucocerebrosidase to Gaucher macrophages (2004), J. Pharmacol. Exp. Ther., 308, 705-711.
Organisms: Homo sapiens
Substrates and products: 4-methylumbelliferyl-beta-D-glucopyranoside + H2O -> 4-methylumbelliferone + beta-D-glucose
Activators (+): dexamethasone (the pretreatment with dexamethasone has the effect of selectively increasing the uptake of wild-type and recombinant enzymes by the macrophages but not by the liver sinusoidal endothelial cells or hepatocyte cells in vitro, the dexamethasone pre-treatment increases the uptake of enzyme by kupffer cells and by splenic macrophages in vivo.)

Leonova, T.; Grabowski, G.A. Fate and sorting of acid beta-glucosidase in transgenic mammalian cells (2000), Mol. Genet. Metab., 70, 281-294.
Organisms: Homo sapiens
Activators (+): Phospholipid (the full catalytic activity requires phospholipid interfaces)
Source tissue: fibroblast (normal fibroblasts and fibroblasts of patients with Gaucher disease)
Molecular weight: 64000 Da (endo-H-sensitive form, expressed in CHO cell); 69000 Da (endo-H-resistant form, expressed in CHO cell)
Cloning: overexpression in CHO cells, transfected with the tetracycline transactivation conditional expression system, majority of enzyme is secreted and overexpression in C2C12 cells, transducted with MFG-enzyme retrovirus
Names used: acid beta-glycosidase; Gcase

Lwin, A.; Orvisky, E.; Goker-Alpan, O.; LaMarca, M.E.; Sidransky, E. Glucocerebrosidase mutations in subjects with parkinsonism (2004), Mol. Genet. Metab., 81, 70-73.
Organisms: Homo sapiens
Specific activity: comparison of activity of probands with Parkinson`s disease and enzyme gene alteration
Source tissue: brain
Cloning: alterations in enzyme gene are identified in 12 of the 57 subjects with Parkinson`s disease
Application: medicine (the enzyme gene mutations are encounterd in individuals with parkinsonism)

Qi, X.; Grabowski, G.A. Molecular and cell biology of acid beta-glucosidase and prosaposin (2001), Prog. Nucleic Acid Res. Mol. Biol., 66, 203-239.
Organisms: Homo sapiens
Activators (+): phosphatidylinositol (acidic, unsaturated phospholipid interfaces interact with acid beta-glucosidase to conform the enzyme into an active structure); phosphatidylserine (acidic, unsaturated phospholipid interfaces interact with acid beta-glucosidase to conform the enzyme into an active structure); saposin C (required for full activity reconstruction of pure enzyme, study of saposin C, acidic, unsaturated phospholipid and enzyme interaction); Triton X-100
Variants: more than 200 natural occurring mutations are identified in patients with Gaucher disease

Sinclair, G.; Choy, F.Y. Synonymous codon usage bias and the expression of human glucocerebrosidase in the methylotrophic yeast, Pichia pastoris (2002), Protein Expr. Purif., 26, 96-105.
Organisms: Homo sapiens
Natural substrates and products: the enzyme catalyses the penultimate step in the breakdown of membrane glycosphingolipids
Cloning: using fragments of the enzyme cDNA fused to the luciferase c DNA as a translational read-through reporter, the impact of synonymous codon usage bias on protein expression in Pichia pastoris as a potential system for the high-level heterologous production of human enzyme
Application: medicine (an inherited deficiency in this enzyme leads to the onset of Gaucher disease)

Sawkar, A.R.; Schmitz, M.; Zimmer, K.; Reczek, D.; Edmunds, T.; Balch, W.E.; Kelly, J.W. Chemical chaperones and permissive temperatures alter the cellular localization of Gaucher disease associated glucocerebrosidase variants (2006), ACS Chem. Biol., 1, 235-251.
Organisms: Homo sapiens
Natural substrates and products: point mutations in glucocerebrosidase can cause Gaucher disease, a common lysosomal storage disease
Localisation: lysosome
Source tissue: fibroblast
Variants: G202R (point mutation can cause Gaucher disease, mutant is destabilized in the neutral pH environment of the endoplasmic reticulum, rendering it prone to endoplasmic reticulum associated degradation); L444P (point mutation can cause Gaucher disease, mutant is destabilized in the neutral pH environment of the endoplasmic reticulum, rendering it prone to endoplasmic reticulum associated degradation); N370S (point mutation can cause Gaucher disease, mutant is destabilized in the neutral pH environment of the endoplasmic reticulum, rendering it prone to endoplasmic reticulum associated degradation)
Application: medicine (manipulating the endoplasmic reticulum environment with chemical chaperones can correct the instability of mutant enzyme (causing Gaucher disease))

Watt Chan, K.; Waire, J.; Simons, B.; Karey, K.; Fung, J.; Copelans, D.; Andrews, L. Measurement of lysosomal glucocerebrosidase activity in mouse liver using a fluorescence-activated cell sorter assay (2004), Anal. Biochem., 334, 227-233.
Organisms: Mus musculus
Localisation: lysosome
Source tissue: liver
Application: medicine (measurement of lysosomal glucocerebrosidase activity in mouse liver using a fluorescence-activated cell sorter assay. This assay should be applicable to investigation of other Gaucher disease treatments in both human and animal models)

Kim, E.Y.; Hong, Y.B.; Lai, Z.; Kim, H.J.; CHO, Y.H.; Brady, R.O.; Jung, S.C. Expression and secretion of human glucocerebrosidase mediated by recombinant lentivirus vectors in vitro and in vivo: implications for gene therapy of gaucher disease (2004), Biochem. Biophys. Res. Commun., 318, 381-390.
Organisms: Homo sapiens
Protein: patients with Gaucher disease
Source tissue: fibroblast
Application: medicine (lentivirus-mediated gene transfer results in high-level glucocerebrosidase expression in multiple tissues without any evidence of local or systemic toxicity. Lentivirus-mediated gene transfer may respresent an effective method of achieving widespread and persistent therapeutic benefit for the treatment of patients with Gaucher disease)

Salvioli, R.; Tatti, M.; Scarpa, S.; Moavero, S.M.; Ciaffoni, F.; Felicetti, F.; Kaneski, C.R.; Brady, R.O.; Vaccaro, A.M. The N370S (Asn370-->Ser) mutation affects the capacity of glucosylceramidase to interact with anionic phospholipid-containing membranes and saposin C (2005), Biochem. J., 390, 95-103.
Organisms: Homo sapiens
Protein: Gaucher patients
Inhibitors (-): saposin C
Localisation: lysosome (endolysosomal enzyme)
Source tissue: fibroblast
Variants: N370S (in Gaucher cell homozygous for this mutation the activity, measured in presence of taurocholate and Triton X-100 as activators is approximately 10% of the normal value. When activated by a mixture of saposin C and large unilamellar vesicles composed of anionic phospholipids such as phosphatidylserine and cholesterol, the activity reaches 50-70% of the control value. The mutation affects the capacity of glucosylceramidase to interact with anionic phospholipid-containing membranes and saposin C)

Lamghari, M.; Barrias, C.C.; Miranda, C.S.; Barbosa, M.A. Recombinant glucocerebrosidase uptake by Gaucher disease human osteoblast culture model (2005), Blood Cells Mol. Dis., 35, 348-354.
Organisms: Homo sapiens
Inhibitors (-): conduritol B-epoxide
Source tissue: MG-63 cell (recombinant glucocerebrosidase uptake by Gaucher disease human osteoblast culture model)
Cloning: recombinant glucocerebrosidase uptake by Gaucher disease human osteoblast culture model

Sawkar, A.R.; Adamski-Werner, S.L.; Cheng, W.C.; Wonf, C.H.; Beutler, E.; Zimmer, K.P.; Kelly, J.W. Gaucher disease-associated glucocerebrosidases show mutation-dependent chenical chaperoning profiles (2005), Chem. Biol., 12, 1235-1244.
Organisms: Homo sapiens
Protein: Gaucher disease-associated glucocerebroside variants N370S and G202R
Stability: chemical chaperones stabilize Gaucher disease-associated glucocerebroside variants N370S and G202R against misfolding, enabling their trafficking from the endoplasmic reticulum. The L44P variant is not chaperoned, likely because this mutation destabilizes a domain distinct from the catalytic domain

Stratil, A.; Wagenknecht, D.; van Poucke, M.; Kubickova, S.; Bartenschlager, H.; Musilova, P.; Rubes, J.; Geldermann, H.; Peelman, L.J. Comparative and genetic analysis of the porcine glucocerebrosidase (GBA) gene (2004), Comp. Biochem. Physiol. B, 138B, 377-383.
Organisms: Sus scrofa
Protein: GBA1 (Q70KH2) (putative lysosomal glucocerebrosidase precursor)
Cloning: comparative and genetic analysis of the porcine glucocerebrosidase gene

Church, H.J.; Cooper, A.; Stewart, F.; Thornton, C.M.; Wraith, J.E. Homozygous loss of a cysteine residue in the glucocerebroside gene results in Gaucher's disease with a hydripic phenotype (2004), Eur. J. Hum. Genet., 12, 975-978.
Organisms: Homo sapiens
Variants: C16S (homozygosity for the missense mutation C16S results in the loss of a cysteine residue. The genotype would be predicted to result in virtually zero enzyme activity)

Schmitz, M.; Alfalah, M.; Aerts, J.M.F.G.; Naim, H.Y.; Zimmer, K.P. Impaired trafficking of mutants of lysosomal glucocerebrosidase in gaucher's disease (2005), Int. J. Biochem. cell Biol., 37, 2310-2320.
Organisms: Homo sapiens
Source tissue: fibroblast
Variants: D409H (a transport block in the endoplasmic reticulum of the enzyme with the mutation D409H); G202R (a transport block in the endoplasmic reticulum of the enzyme with the mutation G202R); L444P (a transport block in the endoplasmic reticulum of the enzyme with the mutation L444P); N370S (retarded transport of glucocerebrosidase carrying the mutation)
Cloning: expression in mouse fibroblasts NIH3T3

Premkumar, L.; Sawkar, A.R.; Boldin-Adamsky, S.; Toker, L.; Silman, I.; Kelly, J.W.; Futerman, A.H.; Sussman, J.L. X-ray structure of human acid-beta-glucosidase covalently bound to conduritol-B-epoxide: implications for Gaucher disease (2005), J. Biol. Chem., 280, 23815-23819.
Organisms: Homo sapiens
Protein: GBA1 (P04062)
Substrates and products: N-(6-(7-nitrobenzo-2-oxa-1,3-diazol-4-yl)amino)hexanoyl-D-erythro-glucosylsphingosine + H2O -> D-glucose + N-(6-(7-nitrobenzo-2-oxa-1,3-diazol-4-yl)amino)hexanoyl-sphingosine
Inhibitors (-): conduritol-B-epoxide (irreversible)
Variants: N396T (mutation causing Gaucher disease, mutation stabilizes closed conformation and destabilizes open conformation of the enzyme, thus limiting substrate access to the active site); R395P (mutation causing Gaucher disease, destabilizes the open conformation of the enzyme due to the loss of a stabilizing salt bridge with Glu388, thus limiting substrate access to the active site); V394L (mutation causing Gaucher disease, mutation stabilizes closed conformation and destabilizes open conformation of the enzyme, thus limiting substrate access to the active site)
Crystal structure: X-ray structure of human acid-beta-glucosidase covalently bound to conduritol-B-epoxide
Names used: Cerezyme; GlcCerase

Alessandrini, F.; Pfister, S.; Kremmer, E.; Gerber, J.K.; Ring, J.; Behrendt, H. Alterations of glycosylceramide-beta-glucosidase levels in the skin of patients with Psoriasis vulgaris (2004), J. Invest. Dermatol., 123, 1030-1036.
Organisms: Homo sapiens
Protein: patients with Psoriasis vulgaris
Source tissue: epidermis (mainly present in the upper epidermis, decreased in psoriatic skin compared to normal control, increased in lesional compared to non-lesional psoriatic skin)
Cloning: expression in Escherichia coli
Purification: recombinant enzyme
Application: medicine (enzyme activity is decreased in psoriatic skin compared to normal control, increased in lesional compared to non-lesional psoriatic skin. Alterations in water permeability barrier in lesional psoriatic skin can serve as a trigger for the upregulation of the expression of enzymes like glycosylceramide-beta-glucosidase with consequent stimulation of ceramide generation)
Names used: Glc-Cerase; glycosylceramide-beta-glucosidase

Sun, Y.; Quinn, B.; Witte, D.P.; Grabowski, G.A. Gaucher disease mouse models: point mutations at the acid beta-glucosidase locus combined with low-level prosaposin expression lead to disease variants (2005), J. Lipid Res., 46, 2102-2113.
Organisms: Mus musculus
Activators (+): saposin C (optimal in vitro enzyme activity requires saposin C. Reduced saposin levels increase the instability of V394L or D409H GCases, the decreases leads to large accumulations of glucosylceramide in all tissues)
Inhibitors (-): conduritol B epoxide
Variants: D409H (homozygous, mice expressing low levels of prosaposin and saposins are backcrossed into mice with the point mutation D409H. In contrast to the mice with low levels of prosaposin and saposins the mutant mice with low levels of prosaposin and saposins display large numbers of engorged macrophages and nearly exclusive glucosylceramide accumulation in the liver, lung, spleen, thymus and brain); V394L (homozygous, mice expressing low levels of prosaposin and saposins are backcrossed into mice with the point mutation V394L. In contrast to the mice with low levels of prosaposin and saposins the mutant mice with low levels of prosaposin and saposins display large numbers of engorged macrophages and nearly exclusive glucosylceramide accumulation in the liver, lung, spleen, thymus and brain)
Application: medicine (Gaucher disease mouse models)
Names used: acid beta-glucosidase; Gcase

Aharon-Peretz, J.; Badarny, S.; Rosenbaum, H.; Gershoni-Baruch, R. Mutations in the glucocerebrosidase gene and Parkinson disease: phenotype-genotype correlation (2005), Neurology, 65, 1460-1461.
Organisms: Homo sapiens
Variants: mutations in the glucocerebrosidase are contributory to Parkinson disease in Ashkenazi Jews. The majoriry of glucocerebrosidase mutation carriers who do not develop Parkinson disease are equipped with an efficient genetic mechanism that either prevents the deposition of glucocerebroside or adequately degrades deposited glucocerebroside or excessive alpha-synuclein

Reggi, S.; Marchetti, S.; Patti, T.; de Amicis, F.; Cariati, R.; Bembi, B.; Fogher, C. Recombinant human acid beta-glucosidase stored in tobacco seed is stable, active and taken up by human fibroblasts (2005), Plant Mol. Biol., 57, 101-113.
Organisms: Homo sapiens
Source tissue: placenta
Purification: recombinant enzyme from transgenic tobacco seeds
Application: medicine (recombinant human acid beta-glucosidase stored in tobacco seed is stable, active and taken up by human fibroblasts. The recombinant enzyme can be used for enzyme replacement therapy)
Names used: acid beta-glucosidase; Gcase

Brumshtein, B.; Wormald, M.R.; Silman, I.; Futerman, A.H.; Sussman, J.L. Structural comparison of differently glycosylated forms of acid-beta-glucosidase, the defective enzyme in Gaucher disease (2006), Acta Crystallogr. Sect. D, 62, 1458-1465.
Organisms: Homo sapiens
Protein: GBA1 (P04062)
Activators (+): saposin C
Localisation: lysosome
Crystal structure: microbatch crystallization, the crystallization solution contains a 1:1 ratio of the concentrated enzyme solution and 2 M (NH4)2SO4, 0.1 M Bis-Tris pH 5.5
Names used: acid-beta-glucosidase; Cerezyme (recombinant enzyme); Gcase; GlcCerase; glucocerebrosidase

Bleijlevens, B.; van Breemen, M.J.; Donker-Koopman, W.E.; de Koster, C.G.; Aerts, J.M. Detection of mutant protein in complex biological samples: glucocerebrosidase mutations in Gauchers disease (2008), Anal. Biochem., 372, 52-61.
Organisms: Homo sapiens
Source tissue: spleen
Variants: L444P (mutation results in enzyme with low folding efficacy); N370Sr (mutation results in a protein that is largely properly folded and stable but with low specific activity at pH values greater than 5)
Molecular weight: 63000 Da (SDS-PAGE)
Purification: PS20 ProteinChip Arrays with the immobilized anti-GC mAb 8E4
Names used: Cerezyme; glucocerebrosidase

Sinclair, G.; Pfeifer, T.A.; Grigliatti, T.A.; Choy, F.Y. Secretion of human glucocerebrosidase from stable transformed insect cells using native signal sequences (2006), Biochem. Cell Biol., 84, 148-156.
Organisms: Homo sapiens
Substrates and products: 4-methylumbelliferyl-beta-D-glucopyranoside + H2O -> methylumbelliferone + beta-D-glucose
Post-translational modification: glycoprotein
pH optimum: 5.5
Cloning: expressed in Sf9 insect cells
Purification: hydrophobic interaction chromatography
Names used: GBA; glucocerebrosidase

Steet, R.; Chung, S.; Lee, W.S.; Pine, C.W.; Do, H.; Kornfeld, S. Selective action of the iminosugar isofagomine, a pharmacological chaperone for mutant forms of acid-beta-glucosidase (2007), Biochem. Pharmacol., 73, 1376-1383.
Organisms: Homo sapiens
Substrates and products: 4-methylumbelliferyl-beta-D-glucopyranoside + H2O -> methylumbelliferone + beta-D-glucose
Inhibitors (-): isofagomine; N-butyldeoxynojirimycin
IC50: 0.002 mM for N-butyldeoxynojirimycin (in 50 mM citrate buffer with 0.25% (v/v) Triton X-100 (pH 4.5)); 0.2 mM for isofagomine (in 50 mM citrate buffer with 0.25% (v/v) Triton X-100 (pH 4.5))
Localisation: lysosome
Source tissue: fibroblast
Variants: N370S (increased activity)
Names used: acid-beta-glucosidase; GlcCerase

Huang, W.; Zheng, W.; Urban, D.J.; Inglese, J.; Sidransky, E.; Austin, C.P.; Thomas, C.J. N4-phenyl modifications of N2-(2-hydroxyl)ethyl-6-(pyrrolidin-1-yl)-1,3,5-triazine-2,4-diamines enhance glucocerebrosidase inhibition by small molecules with potential as chemical chaperones for Gaucher disease (2007), Bioorg. Med. Chem. Lett., 17, 5783-5789.
Organisms: Homo sapiens
Inhibitors (-): 1-([4-[(2-methoxyphenyl)amino]-6-pyrrolidin-1-yl-1,3,5-triazin-2-yl]amino)-3-phenylpropan-2-ol; 1-([4-[(2-methoxyphenyl)amino]-6-pyrrolidin-1-yl-1,3,5-triazin-2-yl]amino)propan-2-ol; 2,2'-([4-[(5-chloro-2-methoxyphenyl)amino]-6-pyrrolidin-1-yl-1,3,5-triazin-2-yl]imino)diethanol; 2-(4-(5-chloro-2-methoxyphenylamino)-6-(pyrrolidin-1-yl)-1,3,5-triazin-2-ylamino)ethanol; 2-([4-(3,3-difluoropyrrolidin-1-yl)-6-[(2-methoxyphenyl)amino]-1,3,5-triazin-2-yl]amino)ethanol; 2-([4-(benzylamino)-6-[(2-methoxyphenyl)amino]-1,3,5-triazin-2-yl]amino)ethanol; 2-([4-(butylamino)-6-[(2-methoxyphenyl)amino]-1,3,5-triazin-2-yl]amino)ethanol; 2-([4-azetidin-1-yl-6-[(2-methoxyphenyl)amino]-1,3,5-triazin-2-yl]amino)ethanol; 2-([4-[(2,4-dimethoxyphenyl)amino]-6-pyrrolidin-1-yl-1,3,5-triazin-2-yl]amino)ethanol; 2-([4-[(2,5-dimethoxyphenyl)amino]-6-pyrrolidin-1-yl-1,3,5-triazin-2-yl]amino)ethanol; 2-([4-[(2-chlorophenyl)amino]-6-pyrrolidin-1-yl-1,3,5-triazin-2-yl]amino)ethanol; 2-([4-[(2-ethoxyphenyl)amino]-6-pyrrolidin-1-yl-1,3,5-triazin-2-yl]amino)ethanol; 2-([4-[(2-hydroxyethyl)amino]-6-pyrrolidin-1-yl-1,3,5-triazin-2-yl]amino)benzamide; 2-([4-[(2-hydroxyethyl)amino]-6-pyrrolidin-1-yl-1,3,5-triazin-2-yl]amino)phenol; 2-([4-[(2-methoxyphenyl)amino]-6-pyrrolidin-1-yl-1,3,5-triazin-2-yl]amino)acetamide; 2-([4-[(2-methoxyphenyl)amino]-6-pyrrolidin-1-yl-1,3,5-triazin-2-yl]amino)ethanol; 2-([4-[(2-methylphenyl)amino]-6-pyrrolidin-1-yl-1,3,5-triazin-2-yl]amino)ethanol; 2-([4-[(2-nitrophenyl)amino]-6-pyrrolidin-1-yl-1,3,5-triazin-2-yl]amino)ethanol; 2-([4-[(2-phenoxyphenyl)amino]-6-pyrrolidin-1-yl-1,3,5-triazin-2-yl]amino)ethanol; 2-([4-[(2-tert-butoxy-5-chlorophenyl)amino]-6-pyrrolidin-1-yl-1,3,5-triazin-2-yl]amino)ethanol; 2-([4-[(2-tert-butoxyphenyl)amino]-6-pyrrolidin-1-yl-1,3,5-triazin-2-yl]amino)ethanol; 2-([4-[(3-chlorophenyl)amino]-6-pyrrolidin-1-yl-1,3,5-triazin-2-yl]amino)ethanol; 2-([4-[(3-methoxyphenyl)amino]-6-pyrrolidin-1-yl-1,3,5-triazin-2-yl]amino)ethanol; 2-([4-[(3-methylphenyl)amino]-6-pyrrolidin-1-yl-1,3,5-triazin-2-yl]amino)ethanol; 2-([4-[(4-chlorophenyl)amino]-6-pyrrolidin-1-yl-1,3,5-triazin-2-yl]amino)ethanol; 2-([4-[(4-methoxyphenyl)amino]-6-pyrrolidin-1-yl-1,3,5-triazin-2-yl]amino)ethanol; 2-([4-[(4-methylphenyl)amino]-6-pyrrolidin-1-yl-1,3,5-triazin-2-yl]amino)ethanol; 2-([4-[(5-benzyl-2-methoxyphenyl)amino]-6-pyrrolidin-1-yl-1,3,5-triazin-2-yl]amino)ethanol; 2-([4-[(5-chloro-2-ethoxyphenyl)amino]-6-pyrrolidin-1-yl-1,3,5-triazin-2-yl]amino)ethanol; 2-([4-[(5-chloro-2-methoxyphenyl)amino]-6-(diethylamino)-1,3,5-triazin-2-yl]amino)ethanol; 2-([4-[(5-chloro-2-methoxyphenyl)amino]-6-azepan-1-yl-1,3,5-triazin-2-yl]amino)ethanol; 2-([4-[(5-chloro-2-methoxyphenyl)amino]-6-morpholin-4-yl-1,3,5-triazin-2-yl]amino)ethanol; 2-([4-[(5-chloro-2-methoxyphenyl)amino]-6-piperidin-1-yl-1,3,5-triazin-2-yl]amino)ethanol; 2-[(4-pyrrolidin-1-yl-6-[[2-(trifluoromethoxy)phenyl]amino]-1,3,5-triazin-2-yl)amino]ethanol; 2-[(4-[[2-(benzyloxy)phenyl]amino]-6-pyrrolidin-1-yl-1,3,5-triazin-2-yl)amino]ethanol; 2-[(4-[[2-(methylsulfanyl)phenyl]amino]-6-pyrrolidin-1-yl-1,3,5-triazin-2-yl)amino]ethanol; 2-[(4-[[2-methoxy-5-(trifluoromethyl)phenyl]amino]-6-pyrrolidin-1-yl-1,3,5-triazin-2-yl)amino]ethanol; 2-[(4-[[5-chloro-2-(1-methylethoxy)phenyl]amino]-6-pyrrolidin-1-yl-1,3,5-triazin-2-yl)amino]ethanol; 2-[[4-(phenylamino)-6-pyrrolidin-1-yl-1,3,5-triazin-2-yl]amino]ethanol; 4-([4-[(2-methoxyphenyl)amino]-6-pyrrolidin-1-yl-1,3,5-triazin-2-yl]amino)butan-1-ol; 4-benzyl-2-([4-[(2-hydroxyethyl)amino]-6-pyrrolidin-1-yl-1,3,5-triazin-2-yl]amino)phenol; 4-chloro-2-([4-[(2-hydroxyethyl)amino]-6-pyrrolidin-1-yl-1,3,5-triazin-2-yl]amino)phenol; methyl ([4-[(2-methoxyphenyl)amino]-6-pyrrolidin-1-yl-1,3,5-triazin-2-yl]amino)acetate; N-(4-methyl-2-morpholinoquinolin-6-yl)cyclohexanecarboxamide; N-(5-chloro-2-methoxyphenyl)-6-pyrrolidin-1-yl-1,3,5-triazine-2,4-diamine; N-(5-chloro-2-methoxyphenyl)-N'-(2-methoxyethyl)-6-pyrrolidin-1-yl-1,3,5-triazine-2,4-diamine; N-(5-chloro-2-methoxyphenyl)-N'-(furan-2-ylmethyl)-6-pyrrolidin-1-yl-1,3,5-triazine-2,4-diamine
Inhibitors (-): N-(5-ethyl-1,3,4-thiadiazol-2-yl)-4-(phenylsulfonamido)benzamide; N-benzyl-N'-(5-chloro-2-methoxyphenyl)-6-pyrrolidin-1-yl-1,3,5-triazine-2,4-diamine; N-butyl-deoxynojirimycin (Miglustat); N-butyl-N'-(5-chloro-2-methoxyphenyl)-6-pyrrolidin-1-yl-1,3,5-triazine-2,4-diamine; N-[2-([4-[(2-hydroxyethyl)amino]-6-pyrrolidin-1-yl-1,3,5-triazin-2-yl]amino)phenyl]acetamide; N-[2-([4-[(2-methoxyphenyl)amino]-6-pyrrolidin-1-yl-1,3,5-triazin-2-yl]amino)ethyl]acetamide